Organism: Agrobacterium fabrum (strain C58 / ATCC 33970) (Agrobacterium tumefaciens (strain C58))

Sub-pathway: D-alanine from L-alanine
Step 1 of 1: Alanine racemase, biosynthetic, gene alr (Atu1080), UniProt P58736, EC 5.1.1.1
  L-alanine = D-alanine [RHEA:20249]
  Cofactors: pyridoxal 5'-phosphate
  Function: Catalyzes the interconversion of L-alanine and D-alanine. Provides the D-alanine required for cell wall biosynthesis (By similarity).

Pathway: D-alanine biosynthesis (amino-acid biosynthesis) in Agrobacterium fabrum (strain C58 / ATCC 33970) (Agrobacterium tumefaciens (strain C58)).
